clorobiocin biosynthetic gene cluster from Streptomyces roseochromogenus subsp. oscitans DS 12.976 (MIBiG BGC0000832)

Organism: Streptomyces roseochromogenus subsp. oscitans DS 12.976 (NCBI taxon 1352936)
Biosynthetic class: saccharide, hybrid/tailoring (glycosyltransferase cloM; sugar subcluster cloS, cloT, cloU, cloV, cloW); other, aminocoumarin
Locus: AF329398.1, positions 9348-42291. Evidence linking the locus to the compound: Knock-out studies; Enzymatic assays; Heterologous expression
Annotation: completeness complete, quality questionable.

Compounds
- clorobiocin: C35H37ClN2O11, 696.2086 Da; SMILES CC1=CC=C(N1)C(=O)O[C@H]2[C@H]([C@@H](OC([C@@H]2OC)(C)C)OC3=C(C4=C(C=C3)C(=C(C(=O)O4)NC(=O)C5=CC(=C(C=C5)O)CC=C(C)C)O)Cl)O; bioactivity: antibacterial; database ids pubchem:54706138

Genes, in cluster order
- cloE (AAN65220.1): Regulatory protein CloE. role: regulation (shown by knock-out); domains LmbU
- cloF (AAN65221.1): prephenate dehydrogenase. role: precursor biosynthesis
- cloG (AAN65222.1): regulatory protein CloG. role: regulation (shown by knock-out)
- cloY (AAN65223.1): mbtH-like protein. role: scaffold biosynthesis (shown by activity assay)
- cloH (AAN65224.1): peptide synthetase-like protein. role: scaffold biosynthesis (shown by activity assay); domain order AMP-binding - PCP
- cloI (AAN65225.1): cytochrome P450. role: scaffold biosynthesis; domains novI, p450
- cloJ (AAN65226.1): b-ketotyrosyl-reductase. role: scaffold biosynthesis; domain order PKS_KR
- cloK (AAN65227.1): b-ketotyrosyl-reductase. role: scaffold biosynthesis; domains novK
- cloL (AAN65228.1): amide synthetase. role: scaffold biosynthesis (shown by activity assay); domain order AMP-binding
- cloM (AAN65229.1): glycosyltransferase. role: scaffold biosynthesis; domains MGT
- cloN1 (AAN65230.1): acyl carrier protein. role: scaffold biosynthesis (shown by knock-out); domain order PP-binding
- cloN2 (AAN65231.1): acyltransferase. role: scaffold biosynthesis (shown by knock-out); domains ksIII
- cloN3 (AAN65232.1): acyl-CoA dehydrogenase. role: scaffold biosynthesis (shown by activity assay); domains Acyl-CoA_dh_N, Acyl-CoA_dh_M, Acyl-CoA_dh_1
- cloN4 (AAN65233.1): acyl-CoA synthetase. role: scaffold biosynthesis (shown by activity assay); domain order AMP-binding
- cloN5 (AAN65234.1): acyl carrier protein. role: scaffold biosynthesis (shown by activity assay); domain order PP-binding
- cloN6 (AAN65235.1): methyltransferase. role: tailoring (shown by knock-out)
- cloN7 (AAN65236.1): acyl transferase. role: scaffold biosynthesis (shown by knock-out); domains PF00561, Abhydrolase_6
- clohal (AAN65237.1): halogenase. role: tailoring (shown by knock-out); domains Trp_halogenase
- cloP (AAN65238.1): O-methyltransferase. role: tailoring (shown by knock-out)
- cloQ (AAN65239.1): ABBA prenyltransferase. role: scaffold biosynthesis (shown by activity assay); domains orf2_PTase
- cloR (AAN65240.1): alpha-ketoacid-dependent oxygenase. role: scaffold biosynthesis (shown by knock-out)
- cloS (AAN65241.1): dTDP-4-keto-6-deoxyhexose reductase. role: scaffold biosynthesis; domain order NAD_binding_4
- cloT (AAN65242.1): dTDP-glucose 4,6-dehydratase. role: scaffold biosynthesis; domain order NAD_binding_4
- cloU (AAN65243.1): C-methyltransferase. role: scaffold biosynthesis
- cloV (AAN65244.1): dTDP-glucose synthase. role: scaffold biosynthesis; domains SpcDK_cou, NTP_transf_3
- cloW (AAN65245.1): dTDP-4-keto-6-deoxyglucose 3,5-epimerase. role: scaffold biosynthesis; domains dTDP_sugar_isom
- cloZ (AAN65246.1): Unknown
- gyrBR (AAN65247.1): clorobiocin-resistant gyrase B. role: resistance/immunity (shown by other in vivo study)

References: PMID 12480894, PMID 12604514, PMID 12670542, PMID 15977275, PMID 15870333, PMID 15723521, PMID 12904558, PMID 12898629, PMID 12777382, PMID 17464055, PMID 17308937, PMID 17077503, PMID 16849806, PMID 16834331, PMID 16276503, PMID 17580964, PMID 24407645, PMID 21890635, PMID 20946900